SNRPFP2 (Homo sapiens): relations recorded in Comparative Toxicogenomics Database

SNRPFP2 is affected by aristolochic acid A [PMID 33212167].